Organism: Arabidopsis thaliana
Source: PlantGSEA

Genes (11):
AT3G49190 AT2G38995 AT3G49210 AT5G12420 AT3G49200 WSD1 AT5G16350 AT5G53380 AT1G72110 AT5G22490 FOP1

Set: ACYL_LIPID_METABOLISM_FAMILY_BIFUNCTIONAL_WAX_ESTER_SYNTHASE_/_DAGAT
Acyl Lipid Metabolism Family ,Bifunctional Wax Ester Synthase / DAGAT
Collection: other
